Matrix metalloproteinases
Canis familiaris pathway, WikiPathways WP1176
This pathway was inferred from Homo sapiens pathway WP129(r20953)] with a 87% conversion rate.
Classified as: cell-extracellular matrix signaling pathway

Matrix metalloproteinases (MMPs) are zinc-dependent endopeptidases; other family members are adamalysins, serralysins, and astacins. The MMPs belong to a larger family of proteases known as the metzincin superfamily.
Collectively they are capable of degrading all kinds of extracellular matrix proteins, but also can process a number of bioactive molecules. They are known to be involved in the cleavage of cell surface receptors, the release of apoptotic ligands (such as the FAS ligand), and chemokine/cytokine in/activation. MMPs are also thought to play a major role on cell behaviors such as cell proliferation, migration (adhesion/dispersion), differentiation, angiogenesis, apoptosis and host defense.

Source: Wikipedia


Also drawn, without a connecting line: Other (MMP23B, MMP27, MMP28, MMP19, MMP21, MMP23A); Potential Inducers of Transcription (BSG, TCF20, TNF); Inhibitors (TIMP2, TIMP1, TIMP3, TIMP4); Enamelysin (MMP20); Gelatinases (MMP2, MMP9); Matrilysin (MMP7, MMP26); Stromelysins (MMP11, MMP3, MMP10); Collagenases (MMP8, MMP13, MMP1); Membrane-type MMPs (MMP15, MMP25, MMP17, MMP16, MMP14, MMP24); Metalloelastase (MMP12)

Members (29): MMP23, MMP27, MMP2, MMP11, MMP15, MMP25, MMP9, MMP3, MMP28, TIMP2, MMP7, MMP17, MMP19, BSG, MMP12, MMP16, TCF20, MMP14, MMP21, MMP20, TIMP1, MMP8, MMP13, TIMP3, MMP24, TNF, MMP1, MMP26, TIMP4

Diagram labels: Based on Vu & Werb (2000); Matrix metalloproteinases: effectors of; development and normal physiology.; Genes Dev 14:2123-2133
References:
- Vu TH et al. . PMID 10970876